RHEA:88699: 2'-O-methylinosine + 2-oxoglutarate + O2 = inosine + formaldehyde + succinate + CO2

Participants:
- 2'-O-methylinosine: CHEBI:68467; formula C11H14N4O5, charge 0
- 2-oxoglutarate [2-oxoglutarate(2−)]: CHEBI:16810; formula C5H4O5, charge -2; SMILES O=C([O-])CCC(=O)C(=O)[O-]
- O2 [dioxygen]: CHEBI:15379; formula O2, charge 0; SMILES O=O
- inosine: CHEBI:17596; formula C10H12N4O5, charge 0; SMILES OC[C@H]1O[C@@H](n2cnc3c(O)ncnc32)[C@H](O)[C@@H]1O
- formaldehyde: CHEBI:16842; formula CH2O, charge 0; SMILES C=O
- succinate [succinate(2−)]: CHEBI:30031; formula C4H4O4, charge -2; SMILES O=C([O-])CCC(=O)[O-]
- CO2 [carbon dioxide]: CHEBI:16526; formula CO2, charge 0; SMILES O=C=O
Status: approved, chemically balanced.

Literature: PMID:41404801
